MNXR145707: conjugated glutathione amidase (Mtb)

Reaction: Acetyl-cystine-bimane + 1D-myo-inositol 2-deoxy-D-glucopyranoside = Bimane conjugated mycothiol (mtb) + H2O
Not balanced or not checked.
Compounds:
- Acetyl-cystine-bimane (MNXM7016; biggM:acysbmn)
- 1D-myo-inositol 2-deoxy-D-glucopyranoside (MNXM727587; seedM:cpd15963)
- Bimane conjugated mycothiol (mtb) (MNXM7133; biggM:bmnmsh)
- H2O (WATER; mnx:WATER), H2O, charge 0, SMILES [H]O[H]

The same reaction in each source database:
- ModelSEED rxn10809 (conjugated glutathione amidase (Mtb); MSHAMID): H2O + bimane conjugated mycothiol (mtb) = acetyl-cystine-bimane + 1D-myo-inositol 2-deoxy-D-glucopyranoside
